# Guanylyl cyclase-F
Class: catalytic receptor
Family: Transmembrane guanylyl cyclases
Genes: human GUCY2F; mouse Gucy2f; rat Gucy2f

Ligands:
Endogenous: guanylyl cyclase-activating protein 1 [GUCA1A|Guca1a|Guca1a] (activator, activation; human)
Endogenous: guanylyl cyclase-activating protein 2 [GUCA1B|Guca1b|Guca1b] (activator, activation; human)

Rank order of potency: Retinal photoreceptors|Vision/phototransduction (Human)
Rank order of potency: Retinal photoreceptors|Vision/phototransduction (Mouse)
Rank order of potency: Retinal photoreceptors|Vision/phototransduction (Rat)